Sodium Iodide Symporter (NIS) Inhibition and Subsequent Adverse Neurodevelopmental Outcomes in Mammals
Adverse outcome pathway 134, AOP-Wiki. Short name: NIS and Cognitive Dysfunction

Abstract:
This AOP describes one adverse outcome that results from the inhibition of the sodium iodine symporter (NIS) during mammalian development. Inhibition of NIS, the molecular-initiating event (MIE), results in decreased iodine uptake, decreased thyroidal iodine content, subsequent decreased synthesis of thyroid hormones (THs), and reduction in circulating levels of THs. THs are essential for normal human brain development, both prenatally and postnatally. Therefore, chemicals that interfere with TH synthesis have the potential to cause TH insufficiency that may result in adverse neurodevelopmental effects in offspring. This AOP includes changes in brain TH concentrations and subsequent impacts on hippocampal development that lead to declines in cognitive spatial behavior. The weight of evidence for this AOP is strong. And, while there are currently computational quantitative models that can predict serum TH levels from NIS inhibition, there is currently a lack of quantitative understanding of the degree of serum TH disruption that leads to the adverse outcome.

Events in order:
1. Molecular initiating event: Inhibition, Na+/I- symporter (NIS) [molecular level]
2. Key event: Decrease of Thyroidal iodide [cellular level]
3. Key event: Thyroid hormone synthesis, Decreased [cellular level]
4. Key event: Thyroxine (T4) in serum, Decreased [tissue level]
5. Key event: Thyroxine (T4) in neuronal tissue, Decreased [organ level]
6. Key event: Hippocampal gene expression, Altered [tissue level]
7. Key event: Hippocampal anatomy, Altered [tissue level]
8. Key event: Hippocampal Physiology, Altered [tissue level]
9. Adverse outcome: Cognitive function, decreased [individual level]

Causal links:
- Inhibition, Na+/I- symporter (NIS) -> Decrease of Thyroidal iodide (adjacent, evidence high, quantitative understanding high)
- Decrease of Thyroidal iodide -> Thyroid hormone synthesis, Decreased (adjacent, evidence high, quantitative understanding high)
- Thyroid hormone synthesis, Decreased -> Thyroxine (T4) in serum, Decreased (adjacent, evidence high, quantitative understanding high)
- Thyroxine (T4) in serum, Decreased -> Thyroxine (T4) in neuronal tissue, Decreased (adjacent, evidence high, quantitative understanding low)
- Thyroxine (T4) in neuronal tissue, Decreased -> Hippocampal gene expression, Altered (adjacent, evidence moderate, quantitative understanding low)
- Hippocampal gene expression, Altered -> Hippocampal anatomy, Altered (adjacent, evidence moderate, quantitative understanding low)
- Hippocampal anatomy, Altered -> Hippocampal Physiology, Altered (adjacent, evidence moderate, quantitative understanding low)
- Hippocampal Physiology, Altered -> Cognitive function, decreased (adjacent, evidence moderate, quantitative understanding low)
- Thyroxine (T4) in serum, Decreased -> Cognitive function, decreased (non-adjacent, evidence high, quantitative understanding low)

Taxa (evidence): rat (high), Homo sapiens (high)
Life stages: Perinatal (high)
Sex: Male (high), Female (high)

Evidence for chemical initiation (Inhibition, Na+/I- symporter (NIS)):
Thyroid Disrupting Chemicals (TDCs) are defined as the xenobiotics that interfere with the thyroid axis with different outcomes for the organism. A very well-studied mechanism of action of the TDCs is the reduction of the circulating levels of THs by inhibiting hormone synthesis in the thyroid gland. For example, perchlorate is a very potent inhibitor of iodide uptake through the sodium/iodide symporter (Tonacchera et al., 2004). Perchlorate has been detected in human breast milk ranging from 1.4 to 92.2 mg μl–1 (10.5 μg l–1 mean) in 18 US states (Kirk et al. 2005), and 1.3 to 411 μg l–1 (9.1 μg l–1 median) in the Boston area, United States (Pearce et al. 2007). Perchlorate has also been detected in human colostrum of 46 women in the Boston area (from < 0.05 to 187.2 μmol l–1 (Leung et al. 2009)). The mechanism of perchlorate action is quite simple, as it is believed to be mediated only by the NIS inhibition (Dohan et al., 2007; Wolff, 1998). Additionally, thiocyanate and nitrate are two known inhibitors that have been found to reduce circulating TH levels (Blount et al., 2006; Steinhaus et al., 2007), but they are both less potent than perchlorate (Tonacchera et al., 2004). However, there are also contradictory results from other studies that showed no correlation between thyroid parameters and perchlorate levels in humans (Pearce et al., 2010; Amitai et al., 2007; Tellez et al., 2005).
Co-occurrence of perchlorate, nitrate, and thiocyanate can alter thyroid function in pregnant women. Horton et al. (2015) have shown positive associations between the weighted sum of urinary concentrations of these three analytes and increased TSH, with perchlorate showing the largest weight in the index. Interestingly, De Groef et al. 2006 showed that nitrate and thiocyanate, acquired through drinking water or food, account for a much larger proportion of iodine uptake inhibition than perchlorate, suggesting that NIS inhibition and any potential downstream effect by perchlorate are highly dependent on the presence of other environmental NIS inhibitors and iodine intake itself (Leung et al., 2010). In particular, Tonacchera et al. (2004) showed that the relative potency of perchlorate to inhibit radioactive I− uptake by NIS is 15, 30 and 240 times that of thiocyanate, iodide, and nitrate respectively on a molar concentration basis. These data are in line with earlier studies in rats (Alexander and Wolff, 1996; Greer et al. 1966). Contradictory findings in these studies may therefore be a result of the confounding mixtures in the environment, masking the primary effect of perchlorate.
Decreased iodine intake can decrease TH production, and therefore exposure to perchlorate might be particularly detrimental in iodine-deficient individuals (Leung et al. 2010). Moreover, biologically based dose-response modeling of the relationships among iodide status (e.g., dietary iodine levels), perchlorate dose, and TH production in pregnant women has shown that iodide intake has a profound effect on the likelihood that exposure to goitrogens will produce hypothyroxinemia (Lewandowski et al. 2015).
During pregnancy TH requirements increase, particularly during the first trimester (Alexander et al. 2004; Leung et al. 2010), due to higher concentrations of thyroxine-binding globulin, placental T4 inner-ring deiodination leading to the inactive reverse T3 (rT3), and transfer of small amounts of T4 to the foetus (during the first trimester foetal thyroid function is absent). Moreover, glomerular filtration rate and clearance of proteins and other molecules are both increased during pregnancy, possibly causing increased renal iodide clearance and a decreased of circulating plasma iodine (Glinoer, 1997). Thus, even though the foetal thyroid can trap iodide by about 12 week of gestation (Fisher and Klein, 1981), high concentrations of maternal perchlorate may potentially decrease thyroidal iodine available to the foetus by inhibiting placental NIS (Leung et al. 2010).
Consequences of TH deficiency depend on the developmental timing of the deficiency (Zoeller and Rovet, 2004). For instance, if the TH deficiency occurs during early pregnancy, offspring show visual attention, visual processing and gross motor skills deficits, while if it occurs later, offspring may show subnormal visual and visuospatial skills, along with slower response speeds and motor deficits. If TH insufficiency occurs after birth, language and memory skills are most predominantly affected (Zoeller and Rovet, 2004).
Along this line, age and developmental stage are crucial in determining sensitivity to NIS inhibitors (e.g., perchlorate, thiocyanate, and nitrate). In this regard, McMullen et al. (2017) have shown that adolescent boys and girls, more than adults, represent vulnerable subpopulations to NIS symporter inhibitors. Altogether these studies indicate that age, gender, developmental stage, and dietary iodine levels can affect the impact of NIS inhibitors.
Finally, ten more small simple-structured molecules were identified in a large screening study (Lecat-Guillet et al., 2008b) that could block iodide uptake by specifically disrupting NIS in a dose-dependent manner. These molecules were named Iodide Transport Blockers (ITBs). There are few organic molecules that lead to NIS inhibition but no direct interaction with NIS has been determined (Gerard et al., 1994; Kaminsky et al., 1991). Up to date, only dysidenin, a toxin isolated from the marine sponge Dysidea herbacea, has been reported to specifically inhibit NIS (Van Sande et al., 2003). Finally, the aryltrifluoroborates were found to inhibit iodide uptake with an IC50 value of 0.4 μM on rat-derived thyroid cells (Lecat-Guillet et al., 2008a). The biological activity is rationalized by the presence of the BF3− ion as a minimal binding motif for substrate recognition at the iodide binding site.
It has been also shown that many anions, such as ClO3-, SCN-, NO3-, ReO4-, TcO4- and in a lower extent Br- and BF4-, are also acting as NIS substrates and they enter the cell by the same transporter mechanism (Van Sande et al., 2003). It has been also shown that ClO4- is transferred by NIS with high affinity and is considered as one of its most potent inhibitors (Dohan et al., 2007). Most recently, the aryltrifluoroborates were also shown to inhibit NIS function (Lecat-Guillet et al., 2008a). A library of 17,020 compounds was tested by a radioactive screening method with high specificity using transfected mammalian cells (Lecat-Guillet et al., 2008b; 2007) for NIS inhibition evaluation. Further studies with the most powerful inhibitors showed a high diversity in their structure and mode of action (Lindenthal et al., 2009).

Regulatory relevance (Cognitive function, decreased):
A prime example of impairments in cognitive function as the adverse outcome for regulatory action is developmental lead exposure and IQ function in children (Bellinger, 2012). In addition, testing for the impact of chemical exposures on cognitive function, often including spatially-mediated behaviors, is an integral part of both EPA and OECD developmental neurotoxicity guidelines (USEPA, 1998; OECD, 2007).

Domain of applicability:
Taxonomic: According to the evaluation of the empirical taxonomic domain of applicability (tDOA) of an adverse outcome pathway network for thyroid hormone system disruption (THSD) by Haigis et al., 2023, the level of confidence for a linkage between NIS inhibition and reduced thyroid hormone (TH) levels as well as for a linkage between THSD and developmental neurotoxicity (DNT) in general, was considered high for mammals and moderate for amphibians. For fish, the level of confidence was evaluated to be moderate for a linkage between NIS inhibition and reduced TH levels and high for a linkage between THSD and DNT in general. In addition, the level of confidence was considered moderate for birds for a linkage between THSD and DNT in general. This was supported by structural protein conservation analysis by Lalone et al., 2018 and Haigis et al., 2023. Structural protein conservation of mammalian, fish, amphibian, reptilian and avian NIS was found compared to the human (Homo sapiens) protein target using the U.S. Environmental Protection Agency’s Sequence Alignment to Predict Across Species Susceptibility (SeqAPASS v6.0; seqapass.epa.gov/seqapass/) tool, while acknowledging the potential existence of interspecies differences in conservation. However, evidence specifically linking THSD to impaired learning and memory in nonmammalian vertebrates is generally missing. No empirical evidence linking NIS inhibition to THSD was found for reptiles and birds. Furthermore, no empirical evidence linking THSD to decreased cognitive function was found for reptiles, but this taxon is considered part of the plausible tDOA based on the evaluation by Haigis et al., 2023. Scientific inference and the presence of comparable neurological structures indicate that decreased cognitive function can plausibly be measured and is plausibly linked to THSD (Hussan et al., 2022, Naumann et al., 2015, Rivera and Lock, 2008).

Known modulating factors:
Modulating Factor (MF) | Influence or Outcome | KER(s) involved
| |

References:
Haigis A-C., Vergauwen L., LaLone C.A., Villeneuve D.L., O'Brien J.M., Knapen D. (2023). Cross-species applicability of an adverse outcome pathway network for thyroid hormone system disruption. Toxicol Sci. 195, 1-27.
Hussan, M. T., Sakai, A., and Matsui, H. (2022). Glutamatergic pathways in the brains of turtles: A comparative perspective among reptiles, birds, and mammals. Front. Neuroana. 16, 937504.
Lalone, C. A., Villeneuve, D. L., Doering, J. A., Blackwell, B. R., Transue, T. R., Simmons, C. W., Swintek, J., Degitz, S. J., Williams, A. J., and Ankley, G. T. (2018).
Naumann, R. K., Ondracek, J. M., Reiter, S., Shein-Idelson, M., Tosches, M. A., Yamawaki, T. M., and Laurent, G. (2015). The reptilian brain. Curr. Biol. 25, R317–R321
Rivera, S., and Lock, B. (2008). The reptilian thyroid and parathyroid glands. Vet. Clin. North Am. Exot. Anim. Pract. 11, 163–175, viii.